Diagram highlighting the role of DMI3 in a hypothetical gene expression pathway during PPA assembly in response to contact by the AM fungus
Transcriptome Analysis of Arbuscular Mycorrhizal Roots during Development of the Prepenetration Apparatus. Valeria Siciliano, et al. Plant Physiol. 2007 Jul;144(3):1455-1466. PMC1914140, F4

Diagram highlighting the role of DMI3 in a hypothetical gene expression pathway during PPA assembly in response to contact by the AM fungus. The SYM pathway, activated after perception of a putative diffusible fungal factor (FF), weakly up-regulates Exp-like, Nod-like, ACRE264, and RK20-1 upstream of DMI3. DMI3 is required for up-regulation of Exp-like and Nod-like but represses the ACRE264 gene. These two functions—absent in dmi3-1 mutant—are most likely required for PPA development and establishment of a compatible AM fungus-plant interaction.
